Text mining of the figure suggests these Homo sapiens genes: RPS24, APP, MB

Caption: Placing datasets into a functional context using pathway analysis. Example transcriptional expression data were uploaded to the Ingenuity Pathway Analysis application (http://www.ingenuity.com/), and its knowledgebase was used to construct signaling networks on the basis of known interactions from the literature. These approaches can allow the visualization of networks associated with viral infection and identify signaling “hubs” which may act as master switches of the host response.
Paper: Comparative Pathogenesis and Systems Biology for  Biodefense Virus Vaccine Development. Gavin C. Bowick, et al. J Biomed Biotechnol. 2010;2010:236528. PMC2896660, Figure 2
Pathway figure: Placing datasets into a functional context using pathway analysis
